L-ARABINOSE (cpd27351) in ModelSEED biochemistry

formula C5H10O5, charge 0, mass 150.0; SMILES O=C[C@H](O)[C@@H](O)[C@@H](O)CO; InChIKey PYMYPHUHKUWMLA-VAYJURFESA-N

Synonyms: L-Ara

MetaCyc L-ARABINOSE

Formed in:
- H2O + Beta-L-arabinosides <=> Alcohols + L-ARABINOSE (rxn19230, EC 3.2.1.88)
- NADP + L-Lyxitol <=> NADPH + H+ + L-ARABINOSE (rxn25135, EC 1.1.1.21)
- H2O [inside] + ATP [inside] + L-ARABINOSE [outside] => ADP [inside] + Phosphate [inside] + H+ [inside] + L-ARABINOSE [inside] (rxn40908, EC 7.5.2.m)
- H+ [outside] + L-ARABINOSE [outside] <=> H+ [inside] + L-ARABINOSE [inside] (rxn46328)
- H+ [outside] + L-ARABINOSE [inside] <=> H+ [inside] + L-ARABINOSE [outside] (rxn47949)
- NAD + L-Lyxitol <=> NADH + H+ + L-ARABINOSE (rxn57773)
Consumed in:
- L-ARABINOSE <=> L-Ribulose (rxn19175, EC 5.3.1.4)
- ATP + L-ARABINOSE <=> ADP + H+ + beta-L-Arabinose 1-phosphate (rxn20000, EC 2.7.1.46)
- NAD + L-ARABINOSE <=> NADH + H+ + L-Arabinono-1,4-lactone (rxn20002, EC 1.1.1.46)
- L-ARABINOSE + NAD-P-OR-NOP <=> H+ + L-Arabinono-1,4-lactone + NADH-P-OR-NOP (rxn25137, EC 1.1.1.46)